MNXR180987: NAD(P)H:quinone oxidoreductase2 (misleading)

Reaction: beta-nicotinamide D-riboside (MNXM1101283) + phylloquinol (MNXM1364297) = phylloquinone (MNXM1364296) + H(+) (MNXM1) + 1-(beta-D-ribofuranosyl)-1,4-dihydronicotinamide (MNXM6592)
Mass and charge balanced.
Compounds:
- beta-nicotinamide D-riboside (MNXM1101283; chebi:15927), C11H15N2O5, charge 1, SMILES NC(=O)C1=C[N+]([C@@H]2O[C@H](CO)[C@@H](O)[C@H]2O)=CC=C1
- phylloquinol (MNXM1364297; chebi:28433), C31H48O2, charge 0, SMILES CC1=C(C/C=C(\C)CCC[C@H](C)CCC[C@H](C)CCCC(C)C)C(O)=C2C=CC=CC2=C1O
- phylloquinone (MNXM1364296; chebi:18067), C31H46O2, charge 0, SMILES CC1=C(C/C=C(\C)CCC[C@H](C)CCC[C@H](C)CCCC(C)C)C(=O)C2=C(C=CC=C2)C1=O
- H(+) (MNXM1; mnx:PROTON), H, charge 1, SMILES [H+]
- 1-(beta-D-ribofuranosyl)-1,4-dihydronicotinamide (MNXM6592; chebi:55458), C11H16N2O5, charge 0, SMILES NC(=O)C1=CN([C@@H]2O[C@H](CO)[C@@H](O)[C@H]2O)C=CC1
EC numbers: 1.10.99.2 (Transferred entry: 1.10.5.1)

The same reaction in each source database:
- ModelSEED rxn35608 (NAD(P)H:quinone oxidoreductase2 (misleading); 1-(beta-D-ribofuranosyl)-1,4-dihydronicotinamide:quinone oxidoreductase; 1.10.99.2-RXN.c.metaexp.2-METHYL-3-PHYTYL-14-NAPHTHOQUINONE_CPD-12831; N-ribosyldihydronicotinamide dehydrogenase (quinone); NAD(P)H:quinone oxidoreductase-2 (misleading); NQO2; NRH:quinone oxidoreductase 2; QR2; quinone reductase 2; ribosyldihydronicotinamide dehydrogenase (quinone)): H+ + Vitamin K1 + Reduced nicotinamide riboside = N-Ribosylnicotinamide + Phytonadiol
